Organism: Arabidopsis thaliana

Receptors in cell-cell communication lists:
- AT2G23950: listed by PlantPhoneDB; from literature
- CLV2 (Receptor-like protein CLAVATA2): listed by PlantPhoneDB; from literature
- CRN (Inactive leucine-rich repeat receptor-like protein kinase CORYNE): listed by PlantPhoneDB; from literature
- PEPR2 (Leucine-rich repeat receptor-like protein kinase PEPR2): listed by PlantPhoneDB; from literature

Ligand: CLE14
Protein name: CLAVATA3/ESR (CLE)-related protein 14